Organism: Bacillus clausii KSM-K16
Source: RegPrecise 3
Regulator type: RNA regulatory element
Size: 1 genes in 1 operons
Method: comparative genomics reconstruction; positions are relative to the first gene's start codon

Regulated operons:
- tyrZ. Element: TAAAAAAGCGAGGAA... at -248 (score 110.1). Genes: tyrZ (ABC2758): Tyrosyl-tRNA synthetase (EC 6.1.1.1).

Regulon: T-box(Tyr) regulon
Biological process: Amino acid metabolism
Effector: Tyr-tRNA
Regulator family: RF00230
Regulog: T-box(Tyr) - Bacillales
